FNIP2: pathway-derived functional interactions
Reactome functional interaction network. Organism: Homo sapiens.

FNIP2 acts on [activation] ATP6V0B, ATP6V0C, ATP6V0D1, ATP6V0D2, ATP6V0E1, ATP6V0E2, ATP6V1A, ATP6V1B1, ATP6V1B2, ATP6V1C1, ATP6V1C2, ATP6V1D, ATP6V1E1, ATP6V1E2, ATP6V1F, ATP6V1G1, ATP6V1G2, ATP6V1G3, ATP6V1H, LAMTOR1, LAMTOR2, LAMTOR3, LAMTOR4, LAMTOR5, RRAGA, RRAGB, RRAGC, RRAGD, TCIRG1.
FNIP2 is functionally linked, without direction, to [same complex] FLCN.